shikimate degradation I

Organisms with evidence: Acinetobacter baylyi ADP1, Acinetobacter, Bacillus anthracis, Corynebacterium glutamicum R, Neurospora crassa
Source: MetaCyc

Identifier: SHIKIMATEDEG-PWY
Pathway class: Shikimate Degradation
Part of: superpathway of aromatic compound degradation via 3-oxoadipate; superpathway of aromatic compound degradation via 2-hydroxypentadienoate
Expected taxonomic range: Bacteria
Key reactions: shikimate dehydrogenase

Steps:
1. shikimate + a quinone => 3-dehydroshikimate + a quinol (EC 1.1.5.8; SHIKIMATE-PQQ-RXN)
   enzyme: shikimate dehydrogenase [Acinetobacter sp. ADP1], encoded by quiA (ACIAD1716); cofactors: pyrroloquinoline quinone; located in membrane
   enzyme: shikimate dehydrogenase, gene not recorded (protein quinate-shikimate dehydrogenase)
   enzyme: shikimate dehydrogenase [Acinetobacter], encoded by quiA; located in membrane
2. 3-dehydroshikimate => protocatechuate + H2O (EC 4.2.1.118; DHSHIKIMATE-DEHYDRO-RXN)
   enzyme: 3-dehydroshikimate dehydratase [Bacillus anthracis], encoded by asbF (BA_1986); cofactors: Mn2+; inhibited by Zn2+
   enzyme: dehydroshikimate dehydratase [Corynebacterium glutamicum], encoded by qsuB (A4QB63)
   enzyme: dehydroshikimate dehydratase [Acinetobacter sp. ADP1], encoded by quiC (ACIAD1714)
   enzyme: dehydroshikimate dehydratase, gene not recorded
   enzyme: 3-dehydroshikimate dehydratase [Neurospora crassa], encoded by qa-4 (NCU06024); cofactors: Mg2+

Genes (5): quiA, asbF, qsuB, quiC, qa-4
